Curated chemical-gene interactions, Comparative Toxicogenomics Database
Organism: Oryctolagus cuniculus

Interactions in context:
- UGT1-6 protein results in increased glucuronidation of the compound (PMID 8068691)

Compound: 2-phenylphenol (MeSH C004369)
